Caption: Model of Meristem Maintenance in Rice.This model proposes that rice has two CLV-like pathways that negatively regulate stem cell identity. FON2 and FCP1 may act as signaling molecules at their putative receptors, FON1 and Y (representing an unknown protein). The FON2–FON1 pathway is responsible for regulating the IM and FM, whereas the pathway including FCP1 may be involved in regulating the vegetative SAM. FON2 may not recognize the putative receptor Y, because no abnormalities in the vegetative SAM were induced by FON2 overexpression. Inactivity of FON1 in the vegetative SAM has been suggested by our previous work (). The large Xs indicate that the gray pathway with this mark is not functional. The question mark indicates processes that are unclear at present and remain to be elucidated in the future. The stem cell–promoting factor corresponding to WUS in Arabidopsis has not been identified to date in rice.
Paper: Functional Diversification of CLAVATA3-Related CLE Proteins in Meristem Maintenance in Rice. Takuya Suzaki, et al. Plant Cell. 2008 Aug;20(8):2049-2058. PMC2553609, F6
Pathway figure: Model of Meristem Maintenance in Rice.This model proposes that rice has two CLV-like pathways that negatively regulate stem cell identity
